Pyrethrum
KEGG drug group DG01028

Members
  C14941  Pyrethrin
  D05659  Pyrethrum extract (USP)

Comment
  ATC code: P03AC01
